Acquisition of iron/ based on similarity

Organism: Bacillus subtilis 168
Source: SubtiWiki functional category

Parent categories: Metabolism > Additional metabolic pathways > Iron metabolism

Genes and their functions:
- ytoA (BSU_30520): unknown
